UMP biosynthesis via salvage pathway in Streptococcus pneumoniae (strain ATCC 700669 / Spain 23F-1)

Class: Pyrimidine metabolism

Sub-pathway: UMP from uridine
Step 1 of 1: Uridine kinase, gene udk (SPN23F11080), UniProt B8ZQ77, EC 2.7.1.48
  uridine + ATP = UMP + ADP + H(+) [RHEA:16825]
  cytidine + ATP = CMP + ADP + H(+) [RHEA:24674]
  Location: Cytoplasm
  Evidence for the pathway: by sequence model
